Characterised fungal biosynthetic genes: beticolin 1 (FunBGCs)

Organism: Cercospora sp. JNU001

Genes, in cluster order
- BTG11 (WAU16871.1; 291 aa, +): short-chain dehydrogenase/reductase BTG11

References: PMID 35862137